FAM81B
Organism: Homo sapiens
Identifier: Q96LP2
Protein name: Protein FAM81B

Regulation collected from pathway and interaction resources:
- E2F4 (Transcription factor E2F4) regulates transcription of FAM81B [HTRIdb; PMID 17531812]

Intercellular roles and location: intracellular